4-(phosphooxy)pentanoyl-CoA (cpd35242) in ModelSEED biochemistry

formula C26H39N7O21P4S, charge -6, mass 941.583; SMILES CC(CCC(=O)SCCNC(=O)CCNC(=O)[C@H](O)C(C)(C)COP(=O)([O-])OP(=O)([O-])OC[C@H]1O[C@@H](n2cnc3c(N)ncnc32)[C@H](O)[C@@H]1OP(=O)([O-])[O-])OP(=O)([O-])[O-]; InChIKey PEJFDCWHHVWOCK-XMWLYHNJSA-H

MetaCyc CPD-20683

Formed in:
- ATP + 4-hydroxypentanoyl-CoA <=> ADP + H+ + 4-(phosphooxy)pentanoyl-CoA (rxn46298, EC 2.7.1.M16)
Consumed in:
- 4-(phosphooxy)pentanoyl-CoA => Phosphate + 3-pentenoyl-CoA (rxn43301)
- H2O + 4-(phosphooxy)pentanoyl-CoA => Phosphate + CPD-15660 (rxn44974, EC 5.4.4.M2)